# SPARC (gene SPARC, UniProt P09486, HMDBP02109, locus 5q31.3-q32); also called BM-40, Basement-membrane protein 40, ON, Osteonectin, Secreted protein acidic and rich in cysteine

Organism: Homo sapiens
Location: Secreted; extracellular space; extracellular matrix; basement membrane
General function: Involved in calcium ion binding
Specific function: Appears to regulate cell growth through interactions with the extracellular matrix and cytokines. Binds calcium and copper, several types of collagen, albumin, thrombospondin, PDGF and cell membranes. There are two calcium binding sites; an acidic domain that binds 5 to 8 Ca(2+) with a low affinity and an EF-hand loop that binds a Ca(2+) ion with a high affinity
Domains: Kazal_1 (PF00050), FOLN (PF09289), SPARC_Ca_bdg (PF10591)

## Associated metabolites
Calcium; Copper

## Gene Ontology
Component: proteinaceous extracellular matrix; extracellular region part; extracellular matrix
Function: cation binding; ion binding; metal ion binding; binding; calcium ion binding
Process: biological regulation; regulation of biological process; regulation of cellular process; signal transduction

## References
PMID 15489334, PMID 17974005, PMID 3597437, PMID 3410046, PMID 2838412, PMID 2790009, PMID 2338025, PMID 2306517, PMID 3400777, PMID 7495300, PMID 9457905, PMID 8548457, PMID 9233787, PMID 9501084